Organism: Escherichia coli K-12 MG1655
EC: 4.1.3.6, 4.1.3.34
Location: Cytoplasm
General function: Involved in carbon-carbon lyase activity
Specific function: Represents a citryl-ACP lyase

## Reactions
(3S)-Citryl-CoA => Acetyl-CoA + Oxalacetic acid (PMID 22102590)

## Metabolites
(3S)-Citryl-CoA; Acetic acid; Acetyl-CoA; Citric acid; Oxalacetic acid

## Gene Ontology
Component: cell part; citrate lyase complex; cytoplasm; intracellular part; macromolecular complex; protein complex
Function: carbon-carbon lyase activity; catalytic activity; citrate (pro-3S)-lyase activity; citryl-CoA lyase activity; lyase activity; oxo-acid-lyase activity
Process: acetyl-CoA metabolic process; cellular aromatic compound metabolic process; cellular metabolic process; coenzyme metabolic process; cofactor metabolic process; metabolic process

## References
PMID 9278503, PMID 16738553, PMID 8905232

Protein: Citrate lyase subunit beta (citE, b0616, UniProt P0A9I1); also called Citrase beta chain, Citrate (pro-3S)-lyase subunit beta, Citryl-CoA lyase subunit